A KEGG ortholog group

Functional classification:
  KEGG Orthology (KO) > Brite Hierarchies > Protein families: metabolism > Polyketide biosynthesis proteins
  Polyketide biosynthesis proteins > Nonribosomal peptide synthetase (NRPS) > Linear NRPS > Arthrofactin type cyclic lipopeptide synthetase

The ortholog described above: arthrofactin-type cyclic lipopeptide synthetase A
KEGG ortholog K15658
Symbol: ofaA, arfA

References:
  Roongsawang N et al. Cloning and characterization of the gene cluster encoding arthrofactin synthetase from Pseudomonas sp. MIS38. Chem Biol 10:869-80 (2003) doi:10.1016/j.chembiol.2003.09.004
  Balibar CJ et al. Generation of D amino acid residues in assembly of arthrofactin by dual condensation/epimerization domains. Chem Biol 12:1189-200 (2005) doi:10.1016/j.chembiol.2005.08.010
  Dubern JF et al. Genetic and functional characterization of the gene cluster directing the biosynthesis of putisolvin I and II in Pseudomonas putida strain PCL1445. Microbiology 154:2070-83 (2008) doi:10.1099/mic.0.2008/016444-0
  Gross H et al. The genomisotopic approach: a systematic method to isolate products of orphan biosynthetic gene clusters. Chem Biol 14:53-63 (2007) doi:10.1016/j.chembiol.2006.11.007
